Organism: Laccaria bicolor (strain S238N-H82 / ATCC MYA-4686) (Bicoloured deceiver) (Laccaria laccata var. bicolor)

Member: Phosphatidylethanolamine N-methyltransferase, gene CHO2, UniProt B0D4E6, EC 2.1.1.17
  a 1,2-diacyl-sn-glycero-3-phosphoethanolamine + S-adenosyl-L-methionine = a 1,2-diacyl-sn-glycero-3-phospho-N-methylethanolamine + S-adenosyl-L-homocysteine + H(+) [RHEA:11164]
  Location: Endoplasmic reticulum membrane; Multi-pass membrane protein
  Evidence for the pathway: by sequence model

Pathway: phosphatidylcholine biosynthesis (phospholipid metabolism) in Laccaria bicolor (strain S238N-H82 / ATCC MYA-4686) (Bicoloured deceiver) (Laccaria laccata var. bicolor).
